Caffeine
organism not stated, Comparative Toxicogenomics Database, MeSH D002110

Caffeine results in decreased activity of protein:
- ATR, PRKDC (PMID 15060176)
- ATM (PMID 12811820)
- PAK1 (PMID 17182611)

Caffeine affects the activity of protein:
- ADORA1, ADORA2A (PMID 20532872)

Caffeine results in decreased expression of protein:
- AKT1 (PMID 20838929)
- FOXM1 (PMID 17182611)

Caffeine results in increased degradation of protein:
- CCNB1 (PMID 17182611)

Caffeine results in decreased phosphorylation of protein:
- MAPT (PMID 20838929)

Interactions in context:
- Caffeine binds to and results in decreased activity of ADORA1 protein (PMID 20520601)
- Caffeine binds to and results in decreased activity of ADORA2A protein (PMID 20520601)
- ALB protein binds to Caffeine (PMID 10337936)
- Caffeine results in decreased activity of [ATM protein co-treated with ATR protein] (PMID 15975956)
- CYP1A2 protein results in decreased methylation of Caffeine (PMID 20532872)
- Caffeine inhibits the reaction [Camptothecin promotes the reaction [PRKDC protein results in increased phosphorylation of RPA2 protein]] (PMID 15060176)

Effects on cell and tissue processes:
- [Caffeine co-treated with Indomethacin] results in decreased apoptotic DNA fragmentation, in Pulmonary Alveoli, Macrophages (PMID 15164313)
- Caffeine results in increased apoptotic process, in Pulmonary Alveoli, Macrophages (PMID 15164313)
- Caffeine results in increased apoptotic process (PMID 17182611, 21229324)
- Caffeine affects cell cycle (PMID 10531013)
- Caffeine inhibits the reaction [Cisplatin results in decreased cell cycle] (PMID 10571245)
- Caffeine results in decreased cell cycle, in Neural Crest, Cells (PMID 20838929)
- Azacitidine inhibits the reaction [Caffeine results in increased cell death], in Embryonic Structures, Mesoderm (PMID 2467392)
- Azacitidine inhibits the reaction [Caffeine results in increased cell death], in Embryonic Structures, Ectoderm (PMID 2467392)
- Caffeine promotes the reaction [Azacitidine results in increased cell death], in Limb Buds (PMID 2467392)
- Caffeine promotes the reaction [Cisplatin results in increased cell death] (PMID 10571245)
- Caffeine results in increased cell death, in Embryonic Structures, Ectoderm (PMID 2467392)
- Caffeine results in increased cell death, in Embryonic Structures, Mesoderm (PMID 2467392)
- Caffeine results in decreased cell population proliferation, in Pulmonary Alveoli, Macrophages (PMID 15164313)
- Caffeine results in decreased cell population proliferation (PMID 21229324)
- Dinoprostone promotes the reaction [Caffeine results in decreased cell population proliferation], in Pulmonary Alveoli, Macrophages (PMID 15164313)
- Indomethacin inhibits the reaction [Caffeine results in decreased cell population proliferation], in Pulmonary Alveoli, Macrophages (PMID 15164313)
- Caffeine promotes the reaction [GCG protein results in increased glycogen catabolic process], in Hepatocytes, Cells, Cultured (PMID 7505685)
